Glycan: (Gal)4 (Glc)1 (GlcNAc)3 (LFuc)1 (Cer)1
KEGG glycan G04630

Properties
* Mass: 1566.4 (Cer)
* Composition: (Gal)4 (Glc)1 (GlcNAc)3 (LFuc)1 (Cer)1

Cross-references
* CCSD
* GlyTouCan: G63981YU
* JCGGDB: JCGG-STR024689
